Ptprr: innate immunity interactions
Curated in InnateDB. Organism: Mus musculus.

- Phosphorylation of Ptprr by Mapk1 (phosphorylation reaction; Mapk1 as enzyme, Ptprr as enzyme target). protein kinase assay, kidney, PMID 9857190
- Ptprr interacts with Mapk1 (physical association). pull down, kidney, PMID 9857190; two hybrid, PMID 16148006; phosphatase assay, PMID 16148006; pull down, PMID 10419510; phosphatase assay, PMID 10419510